Text mining of the figure suggests these Homo sapiens genes: VIP, IL1B, NOX4

Caption: Hypothesized pathway of mitochondrial apoptosis activation induced by HEV infection. HEV entry to the brain tissue promoted the release of Substance P (SP) to activate microglial cells, while increased production of vasoactive intestinal peptide (VIP) negatively regulated activation of microglial cells as a compensatory response. Activated microglial cells produced more inflammatory cytokines such as TNFα and IL-1β. The release of TNFα and IL-1β further initiated mitochondrial apoptotic pathway. During the process, pro-apoptotic protein Bax induced ruptures of the outer membranes altered mitochondrial membrane permeability and further induced activation of caspase-9. Up-regulated expression of NOX4 and down-regulated expression of ATP5A1 also contributed to activation of caspase-9 and caspase-3 cascade and ultimately induced mitochondria-mediated apoptosis, which might be a potential way to eliminate virus but on the other hand caused neurological disorders.
Paper: Hepatitis E Virus Induces Brain Injury Probably Associated With Mitochondrial Apoptosis. Jijing Tian, et al. Front Cell Infect Microbiol. 2019;9:433. PMC6932957, F7
Pathway figure: Hypothesized pathway of mitochondrial apoptosis activation induced by HEV infection
